sodium cyanate
Mus musculus, Comparative Toxicogenomics Database, MeSH C009281

Sodium cyanate results in increased activity of protein:
- Casp3, Casp8, Casp9 (PMID 39608576)

Effects on cell and tissue processes:
- sodium cyanate results in decreased cellular metabolic process, in Neurons, Cell Line, Tumor (PMID 39608576)
- sodium cyanate results in increased detection of oxidative stress, in Neurons, Cell Line, Tumor (PMID 39608576)
- [sodium cyanate results in increased detection of oxidative stress] which results in increased abundance of Reactive Oxygen Species, in Neurons, Cell Line, Tumor (PMID 39608576)
- [sodium cyanate co-treated with Dietary Fats] results in decreased lipid catabolic process, in Serum (PMID 29113807)
- sodium cyanate inhibits the reaction [Dietary Fats results in increased lipid catabolic process], in Kidney (PMID 29113807)
- sodium cyanate inhibits the reaction [Dietary Fats results in increased lipid droplet formation], in Liver (PMID 29113807)
- sodium cyanate inhibits the reaction [Dietary Fats results in increased reactive oxygen species biosynthetic process], in Kidney (PMID 29113807)
